Reaction: (2R,3R)-dihydrokaempferol + CO2 + succinate + H2O = 2-oxoglutarate + (2R,3S,4S)-3,4-leucopelargonidin + O2
Mass and charge balanced.
Compounds:
- (2R,3R)-dihydrokaempferol (MNXM1125; chebi:15401), C15H12O6, charge 0, SMILES O=C1C2=C(O)C=C(O)C=C2O[C@H](C2=CC=C(O)C=C2)[C@H]1O
- CO2 (MNXM13; chebi:16526), CO2, charge 0, SMILES O=C=O
- succinate (MNXM25; chebi:30031), C4H4O4, charge -2, SMILES O=C([O-])CCC(=O)[O-]
- H2O (WATER; mnx:WATER), H2O, charge 0, SMILES [H]O[H]
- 2-oxoglutarate (MNXM1368744; chebi:16810), C5H4O5, charge -2, SMILES O=C([O-])CCC(=O)C(=O)[O-]
- (2R,3S,4S)-3,4-leucopelargonidin (MNXM2221; chebi:17343), C15H14O6, charge 0, SMILES OC1=CC=C([C@H]2OC3=C(C(O)=CC(O)=C3)[C@H](O)[C@@H]2O)C=C1
- O2 (MNXM735438; chebi:15379), O2, charge 0, SMILES O=O

The same reaction in each source database:
- KEGG: cis-3,4-Leucopelargonidin + 2-Oxoglutarate + Oxygen <=> Dihydrokaempferol + Succinate + CO2 + H2O
- ModelSEED: O2 + 2-Oxoglutarate + cis-3,4-Leucopelargonidin = H2O + CO2 + Succinate + Aromadendrin

Names: leucocyanidin,2-oxoglutarate:oxygen oxidoreductase; R06540; anthocyanidin synthase
EC numbers: 1.14.11.19 (Transferred entry: 1.14.20.4); 1.14.20.4 (anthocyanidin synthase)
Source identifiers: KEGG R06540, ModelSEED rxn04395
MetaNetX MNXR110333
